Organism: Homo sapiens
Source: CORUM
Cell line: HeLa cells
Purification: affinity chromatography technology
Reference: PMID 9790534

Subunits (7):
- CHD4 (chromodomain helicase DNA binding protein 4): Chromodomain-helicase-DNA-binding protein 4
- HDAC1 (histone deacetylase 1): Histone deacetylase 1
- HDAC2 (histone deacetylase 2): Histone deacetylase 2
- MBD3 (methyl-CpG binding domain protein 3): Methyl-CpG-binding domain protein 3
- MTA2 (metastasis associated 1 family member 2): Metastasis-associated protein MTA2
- RBBP4 (RB binding protein 4, chromatin remodeling factor): Histone-binding protein RBBP4
- RBBP7 (RB binding protein 7, chromatin remodeling factor): Histone-binding protein RBBP7

Complex: Mi2/NuRD complex
Synonyms: Mi2-beta-histone deacetylase complex
Functions: nucleus; DNA topological change; regulation of transcription by RNA polymerase II; chromosome organization
Disease: Dermatomyositis, cancer (PMID:9790534)
